A lipid-related gene of Homo sapiens (LIPID MAPS Proteome Database).

Function: Does not possess sterol isomerase activity and does not bind sigma ligands.
Similarity: Belongs to the EBP family.
Subcellular Location: Endoplasmic reticulum membrane ; Multi-pass membrane protein .
Subunit: Homodimer.
Tissue Specificity: Widely expressed with highest levels in liver, lung and kidney.
GO function: cholestenol delta-isomerase activity (IEA)
GO process: sterol metabolic process (IEA)
GO component: endoplasmic reticulum (IDA); integral component of membrane (IEA)
Domains: Emopamil-binding protein

This is EBPL, emopamil binding protein-like (Homo sapiens).